Organism: Staphylococcus epidermidis (strain ATCC 12228 / FDA PCI 1200)

Member: Transketolase, gene tkt (SE_1025), UniProt Q8CPC7, EC 2.2.1.1
  D-sedoheptulose 7-phosphate + D-glyceraldehyde 3-phosphate = aldehydo-D-ribose 5-phosphate + D-xylulose 5-phosphate [RHEA:10508]
  Cofactors: Mg(2+), Ca(2+), Mn(2+), Co(2+), thiamine diphosphate
  Function: Catalyzes the transfer of a two-carbon ketol group from a ketose donor to an aldose acceptor, via a covalent intermediate with the cofactor thiamine pyrophosphate (By similarity). Thus, catalyzes the reversible transfer of a two-carbon ketol group from sedoheptulose-7-phosphate to glyceraldehyde-3-phosphate, producing xylulose-5-phosphate and ribose-5-phosphate (By similarity).
  Evidence for the pathway: curator inference

Sub-pathway: D-ribose 5-phosphate from D-ribulose 5-phosphate (non-oxidative stage)
Step 1 of 1: Ribose-5-phosphate isomerase A, gene rpiA (SE_1911), UniProt Q8CRC8, EC 5.3.1.6
  aldehydo-D-ribose 5-phosphate = D-ribulose 5-phosphate [RHEA:14657]
  Function: Catalyzes the reversible conversion of ribose-5-phosphate to ribulose 5-phosphate.
  Evidence for the pathway: by sequence model

Sub-pathway: D-ribulose 5-phosphate from D-glucose 6-phosphate (oxidative stage)
Step 3 of 3: 6-phosphogluconate dehydrogenase, decarboxylating, gene gnd (SE_1192), UniProt Q8CP47, EC 1.1.1.44
  6-phospho-D-gluconate + NADP(+) = D-ribulose 5-phosphate + CO2 + NADPH [RHEA:10116]
  Evidence for the pathway: by similarity

Pathway: pentose phosphate pathway (carbohydrate degradation) in Staphylococcus epidermidis (strain ATCC 12228 / FDA PCI 1200).
